Organism: Yarrowia lipolytica (strain CLIB 122 / E 150) (Yeast) (Candida lipolytica)

Member: Phosphatidylethanolamine N-methyltransferase, gene CHO2 (YALI0E06061g), UniProt Q6C6U9, EC 2.1.1.17
  a 1,2-diacyl-sn-glycero-3-phosphoethanolamine + S-adenosyl-L-methionine = a 1,2-diacyl-sn-glycero-3-phospho-N-methylethanolamine + S-adenosyl-L-homocysteine + H(+) [RHEA:11164]
  Location: Endoplasmic reticulum membrane; Multi-pass membrane protein
  Function: Catalyzes the first step of the methylation pathway of phosphatidylcholine biosynthesis, the SAM-dependent methylation of phosphatidylethanolamine (PE) to phosphatidylmonomethylethanolamine (PMME).
  Evidence for the pathway: by sequence model

Pathway: phosphatidylcholine biosynthesis (phospholipid metabolism) in Yarrowia lipolytica (strain CLIB 122 / E 150) (Yeast) (Candida lipolytica).
